Organism: Chlamydiales
Source: RegPrecise 3
Regulator type: Transcription factor
Regulation mode: repressor
Genomes: Chlamydophila caviae GPIC (8 genes); Chlamydophila felis Fe/C-56 (8 genes); Chlamydia trachomatis D/UW-3/CX (3 genes)
Most common sites: TGTAATGCTGTAGCATTACA, TGTACTGCTGTAACATTACA, TGTAATATTATAGCATTACA

Regulated gene orthologs, most conserved first:
- trpR (trp operon repressor): 3 of 3 genomes (CCA00562, CF0440, CT169)
- trpB (Tryptophan synthase beta chain (EC 4.2.1.20)): 3 of 3 genomes (CCA00566, CF0436, CT170)
- trpA (Tryptophan synthase alpha chain (EC 4.2.1.20)): 3 of 3 genomes (CCA00567, CF0435, CT171)
- trpD (Anthranilate phosphoribosyltransferase (EC 2.4.2.18)): 2 of 3 genomes (CCA00563, CF0439)
- trpC (Indole-3-glycerol phosphate synthase (EC 4.1.1.48)): 2 of 3 genomes (CCA00564, CF0438)
- trpF (Phosphoribosylanthranilate isomerase (EC 5.3.1.24)): 2 of 3 genomes (CCA00565, CF0437)
- kynU (Kynureninase (EC 3.7.1.3)): 2 of 3 genomes (CCA00568, CF0434)
- prsA (Ribose-phosphate pyrophosphokinase (EC 2.7.6.1)): 2 of 3 genomes (CCA00569, CF0433)

Regulog: TrpR - Chlamydiales
Biological process: Tryptophan biosynthesis
Effector: Tryptophan
Regulator family: TrpR
